N(7)-methyl-GMP + 2-oxoglutarate + O2 = GMP + formaldehyde + succinate + CO2 + H(+)
Rhea reaction RHEA:86547

Left side:
- N(7)-methyl-GMP [7-methylguanosine 5'-phosphate(1−)]: CHEBI:58285; formula C11H15N5O8P, charge -1; SMILES C[n+]1cn([C@@H]2O[C@H](COP(=O)([O-])[O-])[C@@H](O)[C@H]2O)c2nc(N)[nH]c(=O)c21
- 2-oxoglutarate [2-oxoglutarate(2−)]: CHEBI:16810; formula C5H4O5, charge -2; SMILES O=C([O-])CCC(=O)C(=O)[O-]
- O2 [dioxygen]: CHEBI:15379; formula O2, charge 0; SMILES O=O
Right side:
- GMP [guanosine 5'-monophosphate(2−)]: CHEBI:58115; formula C10H12N5O8P, charge -2; SMILES Nc1nc2c(ncn2[C@@H]2O[C@H](COP(=O)([O-])[O-])[C@@H](O)[C@H]2O)c(=O)[nH]1
- formaldehyde: CHEBI:16842; formula CH2O, charge 0; SMILES C=O
- succinate [succinate(2−)]: CHEBI:30031; formula C4H4O4, charge -2; SMILES O=C([O-])CCC(=O)[O-]
- CO2 [carbon dioxide]: CHEBI:16526; formula CO2, charge 0; SMILES O=C=O
- H(+) [hydron]: CHEBI:15378; formula H, charge 1; SMILES [H+]
Status: approved, chemically balanced.

Enzymes curated in Swiss-Prot (4 proteins, 4 organisms):
- Homo sapiens (Human): ALKBH6, Demethylase ALKBH6 (Q3KRA9; physiological direction left-to-right; experimental; PMID:40885392)
- Danio rerio (Zebrafish) (Brachydanio rerio): alkbh6, Demethylase ALKBH6 (Q6IQE9; physiological direction left-to-right; by similarity)
- Mus musculus (Mouse): Alkbh6, Demethylase ALKBH6 (Q8K2U2; physiological direction left-to-right; by similarity)
- Xenopus laevis (African clawed frog): alkbh6, Demethylase ALKBH6 (Q5PQ59; physiological direction left-to-right; by similarity)

Literature: PMID:40885392
